Organism: Koribacter versatilis (strain Ellin345)

Sub-pathway: heme O from protoheme
Step 1 of 1: Protoheme IX farnesyltransferase, gene ctaB (Acid345_2218), UniProt Q1IPI1, EC 2.5.1.141
  heme b + (2E,6E)-farnesyl diphosphate + H2O = Fe(II)-heme o + diphosphate [RHEA:28070]
  Location: Cell inner membrane; Multi-pass membrane protein
  Function: Converts heme B (protoheme IX) to heme O by substitution of the vinyl group on carbon 2 of heme B porphyrin ring with a hydroxyethyl farnesyl side group.
  Evidence for the pathway: by sequence model

Pathway: heme O biosynthesis (porphyrin-containing compound metabolism) in Koribacter versatilis (strain Ellin345).
